Possible Homo sapiens genes, matched automatically to the figure's text: STAT1, TYK2, JAK2, STAT6, GAST, JAK1, STAT3, JAK3, STAT2, STAT5B, STAT5A, STAT4

Caption: The JAK-STAT signaling pathway. Upon binding ligand, receptor-associated JAKs become activated and mediate phosphorylation of specific receptor tyrosine residues. This leads to the recruitment of specific STATs, which are then also tyrosine-phosphorylated. Activated STATs are released from the receptor, dimerize, translocate to the nucleus, and bind to members of the γ-activated site (GAS) family of enhancers.
Paper: Series Introduction: JAK-STAT signaling in human disease. Christian W. Schindler. J Clin Invest. 2002 May 1;109(9):1133-1137. PMC150971, F1
Pathway figure: JAK-STAT signaling pathway
